Copper
Callinectes sapidus, Comparative Toxicogenomics Database, MeSH D003300

Copper results in increased expression of:
- MT1, MT3 (PMID 11803044)

Interactions in context:
- MT3 protein binds to and affects the abundance of Copper (PMID 11803044)
